MNXR202322: reaction in the MetaNetX namespace

Reaction: (12R,13R)-epoxy-(11S)-hydroxy-(9Z)-octadecenoate = (13R)-hydroperoxy-(9Z,11E)-octadecadienoate
Mass and charge balanced.

The same reaction in each source database:
- Rhea 75675: (13R)-hydroperoxy-(9Z,11E)-octadecadienoate = (12R,13R)-epoxy-(11S)-hydroxy-(9Z)-octadecenoate
